Possible Homo sapiens genes, matched automatically to the figure's text: ATM, MDC1, RNF8, H2AX

Caption: First step in the DDR activation is recruitment of ATM kinase by MRN complex to DSBs through its interaction with NBS1,. At the DSB ATM is activated (for details see ) and phosphorylates both itself and other substrates (1). One of the most important substrates of ATM is H2AX, which provides a scaffold for the further accumulation of DDR factors. γH2AX is recognized and bound by MDC1 that then enables further accumulation of ATM-MRN complex and spreading of γH2AX around DSBs (2),. ATM-mediated phosphorylation of MDC1 allows also for the recruitment of RNF8 ubiquitin ligase (3), which ubiquitinates histone H1 and enables the recruitment of another ubiquitin ligase RNF168 (4),, which in turn ubiquitinates histone H2A. Ubiquitination of H2A together with the deposition of methyl group done by MMSET results in the recruitment of 53BP1 (5), which coordinates with other factors DNA repair pathway choice.
Paper: Breaking up with ATM. Marek Adamowicz. J Immunol Sci. 2018 Jan;2(1):26-31. PMC5892715, F1
Pathway figure: Breaking up with ATM
